perfluorooctanoic acid (part 5 of 9)
Rattus norvegicus, Comparative Toxicogenomics Database, MeSH C023036

- [Zeranol co-treated with perfluorooctanoic acid] results in decreased expression of JPH1 mRNA (PMID 35163327)
- [Zeranol co-treated with perfluorooctanoic acid] results in decreased expression of JPH2 mRNA (PMID 35163327)
- [Zeranol co-treated with perfluorooctanoic acid] results in decreased expression of JSRP1 mRNA (PMID 35163327)
- [Zeranol co-treated with perfluorooctanoic acid] results in decreased expression of JUNB mRNA (PMID 35163327)
- [Zeranol co-treated with perfluorooctanoic acid] results in increased expression of JUNB mRNA (PMID 35163327)
- [Zeranol co-treated with perfluorooctanoic acid] results in decreased expression of KBTBD8 mRNA (PMID 35163327)
- [Zeranol co-treated with perfluorooctanoic acid] results in increased expression of KCNA5 mRNA (PMID 35163327)
- [Zeranol co-treated with perfluorooctanoic acid] results in decreased expression of KCNA7 mRNA (PMID 35163327)
- [Zeranol co-treated with perfluorooctanoic acid] results in decreased expression of KCNC4 mRNA (PMID 35163327)
- [Zeranol co-treated with perfluorooctanoic acid] results in increased expression of KCNH1 mRNA (PMID 35163327)
- [Zeranol co-treated with perfluorooctanoic acid] results in decreased expression of KCNH8 mRNA (PMID 35163327)
- [Zeranol co-treated with perfluorooctanoic acid] results in decreased expression of KCNIP4 mRNA (PMID 35163327)
- [Zeranol co-treated with perfluorooctanoic acid] results in decreased expression of KCNJ11 mRNA (PMID 35163327)
- [Zeranol co-treated with perfluorooctanoic acid] results in decreased expression of KCNJ12 mRNA (PMID 35163327)
- [Zeranol co-treated with perfluorooctanoic acid] results in increased expression of KCNK3 mRNA (PMID 35163327)
- [Zeranol co-treated with perfluorooctanoic acid] results in decreased expression of KCNK4 mRNA (PMID 35163327)
- [Zeranol co-treated with perfluorooctanoic acid] results in increased expression of KCNK4 mRNA (PMID 35163327)
- [Zeranol co-treated with perfluorooctanoic acid] results in decreased expression of KCNMA1 mRNA (PMID 35163327)
- [Zeranol co-treated with perfluorooctanoic acid] results in increased expression of KCNN3 mRNA (PMID 35163327)
- [Zeranol co-treated with perfluorooctanoic acid] results in increased expression of KCNQ1 mRNA (PMID 35163327)
- [Zeranol co-treated with perfluorooctanoic acid] results in increased expression of KCNS3 mRNA (PMID 35163327)
- [Zeranol co-treated with perfluorooctanoic acid] results in decreased expression of KCTD1 mRNA (PMID 35163327)
- [Zeranol co-treated with perfluorooctanoic acid] results in decreased expression of KCTD15 mRNA (PMID 35163327)
- [Zeranol co-treated with perfluorooctanoic acid] results in decreased expression of KCTD4 mRNA (PMID 35163327)
- [Zeranol co-treated with perfluorooctanoic acid] results in increased expression of KCTD9 mRNA (PMID 35163327)
- [Zeranol co-treated with perfluorooctanoic acid] results in decreased expression of KDM5D mRNA (PMID 35163327)
- [Zeranol co-treated with perfluorooctanoic acid] results in decreased expression of KERA mRNA (PMID 35163327)
- [Zeranol co-treated with perfluorooctanoic acid] results in increased expression of KIF19 mRNA (PMID 35163327)
- [Zeranol co-treated with perfluorooctanoic acid] affects the expression of KIF21B mRNA (PMID 35163327)
- [Zeranol co-treated with perfluorooctanoic acid] results in decreased expression of KIF5C mRNA (PMID 35163327)
- [Zeranol co-treated with perfluorooctanoic acid] results in decreased expression of KIT mRNA (PMID 35163327)
- [Zeranol co-treated with perfluorooctanoic acid] results in increased expression of KIT mRNA (PMID 35163327)
- [Zeranol co-treated with perfluorooctanoic acid] affects the expression of KLF13 mRNA (PMID 35163327)
- [Zeranol co-treated with perfluorooctanoic acid] results in increased expression of KLF7 mRNA (PMID 35163327)
- [Zeranol co-treated with perfluorooctanoic acid] results in decreased expression of KLHL29 mRNA (PMID 35163327)
- [Zeranol co-treated with perfluorooctanoic acid] results in decreased expression of KLHL30 mRNA (PMID 35163327)
- [Zeranol co-treated with perfluorooctanoic acid] results in decreased expression of KLHL31 mRNA (PMID 35163327)
- [Zeranol co-treated with perfluorooctanoic acid] results in decreased expression of KLHL32 mRNA (PMID 35163327)
- [Zeranol co-treated with perfluorooctanoic acid] results in decreased expression of KLHL33 mRNA (PMID 35163327)
- [Zeranol co-treated with perfluorooctanoic acid] results in decreased expression of KLHL40 mRNA (PMID 35163327)
- [Zeranol co-treated with perfluorooctanoic acid] results in decreased expression of KLHL41 mRNA (PMID 35163327)
- [Zeranol co-treated with perfluorooctanoic acid] results in decreased expression of KLK7 mRNA (PMID 35163327)
- [Zeranol co-treated with perfluorooctanoic acid] results in increased expression of KLRG2 mRNA (PMID 35163327)
- [Zeranol co-treated with perfluorooctanoic acid] results in decreased expression of KMT2A mRNA (PMID 35163327)
- [Zeranol co-treated with perfluorooctanoic acid] results in increased expression of KMT2E mRNA (PMID 35163327)
- [Zeranol co-treated with perfluorooctanoic acid] results in decreased expression of KRT15 mRNA (PMID 35163327)
- [Zeranol co-treated with perfluorooctanoic acid] results in increased expression of KRT23 mRNA (PMID 35163327)
- [Zeranol co-treated with perfluorooctanoic acid] results in decreased expression of KRT25 mRNA (PMID 35163327)
- [Zeranol co-treated with perfluorooctanoic acid] results in decreased expression of KRT26 mRNA (PMID 35163327)
- [Zeranol co-treated with perfluorooctanoic acid] results in decreased expression of KRT27 mRNA (PMID 35163327)
- [Zeranol co-treated with perfluorooctanoic acid] results in decreased expression of KRT28 mRNA (PMID 35163327)
- [Zeranol co-treated with perfluorooctanoic acid] results in decreased expression of KRT31 mRNA (PMID 35163327)
- [Zeranol co-treated with perfluorooctanoic acid] results in decreased expression of KRT32 mRNA (PMID 35163327)
- [Zeranol co-treated with perfluorooctanoic acid] results in decreased expression of KRT34 mRNA (PMID 35163327)
- [Zeranol co-treated with perfluorooctanoic acid] results in decreased expression of KRT35 mRNA (PMID 35163327)
- [Zeranol co-treated with perfluorooctanoic acid] results in decreased expression of KRT36 mRNA (PMID 35163327)
- [Zeranol co-treated with perfluorooctanoic acid] results in decreased expression of KRT40 mRNA (PMID 35163327)
- [Zeranol co-treated with perfluorooctanoic acid] results in decreased expression of KRT42 mRNA (PMID 35163327)
- [Zeranol co-treated with perfluorooctanoic acid] results in decreased expression of KRT71 mRNA (PMID 35163327)
- [Zeranol co-treated with perfluorooctanoic acid] results in decreased expression of KRT72 mRNA (PMID 35163327)
- [Zeranol co-treated with perfluorooctanoic acid] results in decreased expression of KRT73 mRNA (PMID 35163327)
- [Zeranol co-treated with perfluorooctanoic acid] results in decreased expression of KRT75 mRNA (PMID 35163327)
- [Zeranol co-treated with perfluorooctanoic acid] results in decreased expression of KRT79 mRNA (PMID 35163327)
- [Zeranol co-treated with perfluorooctanoic acid] results in decreased expression of KRT81 mRNA (PMID 35163327)
- [Zeranol co-treated with perfluorooctanoic acid] results in decreased expression of KRT82 mRNA (PMID 35163327)
- [Zeranol co-treated with perfluorooctanoic acid] affects the expression of KRT83 mRNA (PMID 35163327)
- [Zeranol co-treated with perfluorooctanoic acid] results in decreased expression of KRT83 mRNA (PMID 35163327)
- [Zeranol co-treated with perfluorooctanoic acid] results in decreased expression of KRT85 mRNA (PMID 35163327)
- [Zeranol co-treated with perfluorooctanoic acid] results in decreased expression of KRT86 mRNA (PMID 35163327)
- [Zeranol co-treated with perfluorooctanoic acid] results in decreased expression of KRT90 mRNA (PMID 35163327)
- [Zeranol co-treated with perfluorooctanoic acid] results in decreased expression of KRTAP11-1 mRNA (PMID 35163327)
- [Zeranol co-treated with perfluorooctanoic acid] results in decreased expression of KRTAP12-2 mRNA (PMID 35163327)
- [Zeranol co-treated with perfluorooctanoic acid] results in decreased expression of KRTAP1-3 mRNA (PMID 35163327)
- [Zeranol co-treated with perfluorooctanoic acid] results in decreased expression of KRTAP13-1 mRNA (PMID 35163327)
- [Zeranol co-treated with perfluorooctanoic acid] results in decreased expression of KRTAP14 mRNA (PMID 35163327)
- [Zeranol co-treated with perfluorooctanoic acid] results in decreased expression of KRTAP1-5 mRNA (PMID 35163327)
- [Zeranol co-treated with perfluorooctanoic acid] results in decreased expression of KRTAP15-1 mRNA (PMID 35163327)
- [Zeranol co-treated with perfluorooctanoic acid] results in decreased expression of KRTAP16-1 mRNA (PMID 35163327)
- [Zeranol co-treated with perfluorooctanoic acid] results in decreased expression of KRTAP16-5 mRNA (PMID 35163327)
- [Zeranol co-treated with perfluorooctanoic acid] results in decreased expression of KRTAP17-1 mRNA (PMID 35163327)
- [Zeranol co-treated with perfluorooctanoic acid] results in decreased expression of KRTAP2-1 mRNA (PMID 35163327)
- [Zeranol co-treated with perfluorooctanoic acid] results in decreased expression of KRTAP2-4 mRNA (PMID 35163327)
- [Zeranol co-treated with perfluorooctanoic acid] results in decreased expression of KRTAP24-1 mRNA (PMID 35163327)
- [Zeranol co-treated with perfluorooctanoic acid] results in decreased expression of KRTAP26-1 mRNA (PMID 35163327)
- [Zeranol co-treated with perfluorooctanoic acid] results in decreased expression of KRTAP3-1 mRNA (PMID 35163327)
- [Zeranol co-treated with perfluorooctanoic acid] results in decreased expression of KRTAP31-1 mRNA (PMID 35163327)
- [Zeranol co-treated with perfluorooctanoic acid] results in decreased expression of KRTAP3-2 mRNA (PMID 35163327)
- [Zeranol co-treated with perfluorooctanoic acid] results in decreased expression of KRTAP3-3 mRNA (PMID 35163327)
- [Zeranol co-treated with perfluorooctanoic acid] results in decreased expression of KRTAP4-3 mRNA (PMID 35163327)
- [Zeranol co-treated with perfluorooctanoic acid] results in decreased expression of KRTAP7-1 mRNA (PMID 35163327)
- [Zeranol co-treated with perfluorooctanoic acid] results in decreased expression of KRTAP8-1 mRNA (PMID 35163327)
- [Zeranol co-treated with perfluorooctanoic acid] results in decreased expression of KY mRNA (PMID 35163327)
- [Zeranol co-treated with perfluorooctanoic acid] results in decreased expression of LAD1 mRNA (PMID 35163327)
- [Zeranol co-treated with perfluorooctanoic acid] results in increased expression of LAMB2 mRNA (PMID 35163327)
- [Zeranol co-treated with perfluorooctanoic acid] results in decreased expression of LAMB3 mRNA (PMID 35163327)
- [Zeranol co-treated with perfluorooctanoic acid] results in decreased expression of LAMC2 mRNA (PMID 35163327)
- [Zeranol co-treated with perfluorooctanoic acid] results in increased expression of LAMC2 mRNA (PMID 35163327)
- [Zeranol co-treated with perfluorooctanoic acid] results in increased expression of LBP mRNA (PMID 35163327)
- [Zeranol co-treated with perfluorooctanoic acid] results in decreased expression of LBX1 mRNA (PMID 35163327)
- [Zeranol co-treated with perfluorooctanoic acid] results in decreased expression of LDB3 mRNA (PMID 35163327)
- [Zeranol co-treated with perfluorooctanoic acid] results in decreased expression of LDHA mRNA (PMID 35163327)
- [Zeranol co-treated with perfluorooctanoic acid] results in increased expression of LDLRAD3 mRNA (PMID 35163327)
- [Zeranol co-treated with perfluorooctanoic acid] results in increased expression of LECT2 mRNA (PMID 35163327)
- [perfluorooctane sulfonic acid co-treated with perfluorooctanoic acid co-treated with perfluorohexanesulfonic acid co-treated with Dietary Fats] results in increased expression of LEP protein (PMID 34464680)
- [perfluorooctane sulfonic acid co-treated with perfluorooctanoic acid co-treated with perfluorohexanesulfonic acid] promotes the reaction [Dietary Fats results in increased expression of LEP protein] (PMID 34464680)
- perfluorooctanoic acid affects the reaction [Dietary Fats results in increased expression of LEP protein] (PMID 34464680)
- [perfluorooctanoic acid co-treated with Dietary Fats] results in increased expression of LEP protein (PMID 34464680)
- [perfluorooctanoic acid co-treated with perfluorooctane sulfonic acid co-treated with perfluorohexanesulfonic acid] inhibits the reaction [Dietary Fats results in increased expression of LEP protein] (PMID 34464680)
- [Zeranol co-treated with perfluorooctanoic acid] results in increased expression of LEP mRNA (PMID 35163327)
- [Zeranol co-treated with perfluorooctanoic acid] results in decreased expression of LEPR mRNA (PMID 35163327)
- [Zeranol co-treated with perfluorooctanoic acid] results in decreased expression of LHX2 mRNA (PMID 35163327)
- [Zeranol co-treated with perfluorooctanoic acid] results in increased expression of LILRC2 mRNA (PMID 35163327)
- [Zeranol co-treated with perfluorooctanoic acid] results in increased expression of LIMS2 mRNA (PMID 35163327)
- [Zeranol co-treated with perfluorooctanoic acid] results in decreased expression of LINGO1 mRNA (PMID 35163327)
- [Zeranol co-treated with perfluorooctanoic acid] results in increased expression of LIPE mRNA (PMID 35163327)
- [Zeranol co-treated with perfluorooctanoic acid] results in decreased expression of LIPM mRNA (PMID 35163327)
- [Zeranol co-treated with perfluorooctanoic acid] results in decreased expression of LMOD2 mRNA (PMID 35163327)
- [Zeranol co-treated with perfluorooctanoic acid] results in decreased expression of LMOD3 mRNA (PMID 35163327)
- [Zeranol co-treated with perfluorooctanoic acid] results in increased expression of LMX1A mRNA (PMID 35163327)
- [Zeranol co-treated with perfluorooctanoic acid] results in decreased expression of LMX1B mRNA (PMID 35163327)
- [Zeranol co-treated with perfluorooctanoic acid] results in decreased expression of LNPK mRNA (PMID 35163327)
- [Zeranol co-treated with perfluorooctanoic acid] results in decreased expression of LONRF2 mRNA (PMID 35163327)
- [Zeranol co-treated with perfluorooctanoic acid] results in decreased expression of LONRF3 mRNA (PMID 35163327)
- [Zeranol co-treated with perfluorooctanoic acid] results in increased expression of LOX mRNA (PMID 35163327)
- [Zeranol co-treated with perfluorooctanoic acid] results in increased expression of LOXL2 mRNA (PMID 35163327)
- [Zeranol co-treated with perfluorooctanoic acid] results in increased expression of LOXL4 mRNA (PMID 35163327)
- [Zeranol co-treated with perfluorooctanoic acid] results in decreased expression of LPAR1 mRNA (PMID 35163327)
- [Zeranol co-treated with perfluorooctanoic acid] results in increased expression of LPL mRNA (PMID 35163327)
- [Zeranol co-treated with perfluorooctanoic acid] results in increased expression of LRCH1 mRNA (PMID 35163327)
- [Zeranol co-treated with perfluorooctanoic acid] results in increased expression of LRG1 mRNA (PMID 35163327)
- [Zeranol co-treated with perfluorooctanoic acid] results in decreased expression of LRIG1 mRNA (PMID 35163327)
- [Zeranol co-treated with perfluorooctanoic acid] results in decreased expression of LRP2 mRNA (PMID 35163327)
- [Zeranol co-treated with perfluorooctanoic acid] results in decreased expression of LRP4 mRNA (PMID 35163327)
- [Zeranol co-treated with perfluorooctanoic acid] results in decreased expression of LRRC14B mRNA (PMID 35163327)
- [Zeranol co-treated with perfluorooctanoic acid] results in decreased expression of LRRC15 mRNA (PMID 35163327)
- [Zeranol co-treated with perfluorooctanoic acid] results in increased expression of LRRC17 mRNA (PMID 35163327)
- [Zeranol co-treated with perfluorooctanoic acid] results in decreased expression of LRRC2 mRNA (PMID 35163327)
- [Zeranol co-treated with perfluorooctanoic acid] results in decreased expression of LRRC20 mRNA (PMID 35163327)
- [Zeranol co-treated with perfluorooctanoic acid] results in increased expression of LRRC26 mRNA (PMID 35163327)
- [Zeranol co-treated with perfluorooctanoic acid] results in decreased expression of LRRC30 mRNA (PMID 35163327)
- [Zeranol co-treated with perfluorooctanoic acid] results in decreased expression of LRRC38 mRNA (PMID 35163327)
- [Zeranol co-treated with perfluorooctanoic acid] results in decreased expression of LRRC39 mRNA (PMID 35163327)
- [Zeranol co-treated with perfluorooctanoic acid] results in increased expression of LRRC3B mRNA (PMID 35163327)
- [Zeranol co-treated with perfluorooctanoic acid] results in increased expression of LRRC51 mRNA (PMID 35163327)
- [Zeranol co-treated with perfluorooctanoic acid] results in increased expression of LRRN4CL mRNA (PMID 35163327)
- [Zeranol co-treated with perfluorooctanoic acid] results in decreased expression of LSM5 mRNA (PMID 35163327)
- [Zeranol co-treated with perfluorooctanoic acid] results in increased expression of LSM5 mRNA (PMID 35163327)
- [Zeranol co-treated with perfluorooctanoic acid] results in decreased expression of LSMEM1 mRNA (PMID 35163327)
- [Zeranol co-treated with perfluorooctanoic acid] affects the expression of LSMEM2 mRNA (PMID 35163327)
- [Zeranol co-treated with perfluorooctanoic acid] results in increased expression of LST1 mRNA (PMID 35163327)
- [Zeranol co-treated with perfluorooctanoic acid] results in decreased expression of LTK mRNA (PMID 35163327)
- [Zeranol co-treated with perfluorooctanoic acid] results in decreased expression of LUM mRNA (PMID 35163327)
- [Zeranol co-treated with perfluorooctanoic acid] affects the expression of LURAP1L mRNA (PMID 35163327)
- [Zeranol co-treated with perfluorooctanoic acid] results in decreased expression of LY6G6E mRNA (PMID 35163327)
- [Zeranol co-treated with perfluorooctanoic acid] results in decreased expression of LYNX1 mRNA (PMID 35163327)
- [Zeranol co-treated with perfluorooctanoic acid] results in decreased expression of LYPD3 mRNA (PMID 35163327)
- [Zeranol co-treated with perfluorooctanoic acid] results in decreased expression of LYPD5 mRNA (PMID 35163327)
- [Zeranol co-treated with perfluorooctanoic acid] results in decreased expression of LYPD6B mRNA (PMID 35163327)
- [Zeranol co-treated with perfluorooctanoic acid] results in decreased expression of MAB21L1 mRNA (PMID 35163327)
- [Zeranol co-treated with perfluorooctanoic acid] results in decreased expression of MAB21L3 mRNA (PMID 35163327)
- [Zeranol co-treated with perfluorooctanoic acid] results in decreased expression of MACROD1 mRNA (PMID 35163327)
- [Zeranol co-treated with perfluorooctanoic acid] results in decreased expression of MAFA mRNA (PMID 35163327)
- [Zeranol co-treated with perfluorooctanoic acid] results in increased expression of MAFB mRNA (PMID 35163327)
- [Zeranol co-treated with perfluorooctanoic acid] results in decreased expression of MAGI2 mRNA (PMID 35163327)
- [Zeranol co-treated with perfluorooctanoic acid] results in decreased expression of MAGIX mRNA (PMID 35163327)
- [Zeranol co-treated with perfluorooctanoic acid] results in increased expression of MAL mRNA (PMID 35163327)
- [Zeranol co-treated with perfluorooctanoic acid] results in increased expression of MAML2 mRNA (PMID 35163327)
- [Zeranol co-treated with perfluorooctanoic acid] results in decreased expression of MAMSTR mRNA (PMID 35163327)
- [Zeranol co-treated with perfluorooctanoic acid] affects the expression of MANSC1 mRNA (PMID 35163327)
- [Zeranol co-treated with perfluorooctanoic acid] results in increased expression of MAOB mRNA (PMID 35163327)
- [Zeranol co-treated with perfluorooctanoic acid] results in increased expression of MAP1A mRNA (PMID 35163327)
- [Zeranol co-treated with perfluorooctanoic acid] results in increased expression of MAP2K3 mRNA (PMID 35163327)
- [Zeranol co-treated with perfluorooctanoic acid] results in decreased expression of MAP3K13 mRNA (PMID 35163327)
- [Zeranol co-treated with perfluorooctanoic acid] results in decreased expression of MAP3K21 mRNA (PMID 35163327)
- [Zeranol co-treated with perfluorooctanoic acid] results in decreased expression of MAPK13 mRNA (PMID 35163327)
- [Zeranol co-treated with perfluorooctanoic acid] results in decreased expression of MARCHF10 mRNA (PMID 35163327)
- [Zeranol co-treated with perfluorooctanoic acid] results in decreased expression of MARVELD2 mRNA (PMID 35163327)
- [Zeranol co-treated with perfluorooctanoic acid] results in increased expression of MASP1 mRNA (PMID 35163327)
- [Zeranol co-treated with perfluorooctanoic acid] results in increased expression of MAST4 mRNA (PMID 35163327)
- [Zeranol co-treated with perfluorooctanoic acid] results in decreased expression of MAT1A mRNA (PMID 35163327)
- [Zeranol co-treated with perfluorooctanoic acid] results in increased expression of MATN4 mRNA (PMID 35163327)
- [Zeranol co-treated with perfluorooctanoic acid] results in decreased expression of MB mRNA (PMID 35163327)
- [Zeranol co-treated with perfluorooctanoic acid] results in decreased expression of MBNL3 mRNA (PMID 35163327)
- [Zeranol co-treated with perfluorooctanoic acid] results in decreased expression of MBOAT2 mRNA (PMID 35163327)
- [Zeranol co-treated with perfluorooctanoic acid] results in increased expression of MBP mRNA (PMID 35163327)
- [Zeranol co-treated with perfluorooctanoic acid] results in decreased expression of MC5R mRNA (PMID 35163327)
- [Zeranol co-treated with perfluorooctanoic acid] results in increased expression of MCAM mRNA (PMID 35163327)
- [Zeranol co-treated with perfluorooctanoic acid] results in decreased expression of MCOLN3 mRNA (PMID 35163327)
- [Zeranol co-treated with perfluorooctanoic acid] results in increased expression of MCTP2 mRNA (PMID 35163327)
- [Zeranol co-treated with perfluorooctanoic acid] results in decreased expression of MDFI mRNA (PMID 35163327)
- [Zeranol co-treated with perfluorooctanoic acid] results in increased expression of MDH1 mRNA (PMID 35163327)
- [Zeranol co-treated with perfluorooctanoic acid] results in decreased expression of MDP1 mRNA (PMID 35163327)
- [Zeranol co-treated with perfluorooctanoic acid] results in increased expression of ME1 mRNA (PMID 35163327)
- [Zeranol co-treated with perfluorooctanoic acid] results in increased expression of ME2 mRNA (PMID 35163327)
- [Zeranol co-treated with perfluorooctanoic acid] results in increased expression of MECOM mRNA (PMID 35163327)
- [Zeranol co-treated with perfluorooctanoic acid] results in decreased expression of MEF2C mRNA (PMID 35163327)
- [Zeranol co-treated with perfluorooctanoic acid] results in increased expression of MEGF11 mRNA (PMID 35163327)
- [Zeranol co-treated with perfluorooctanoic acid] results in decreased expression of MEI1 mRNA (PMID 35163327)
- [Zeranol co-treated with perfluorooctanoic acid] results in decreased expression of MELTF mRNA (PMID 35163327)
- [Zeranol co-treated with perfluorooctanoic acid] results in increased expression of MERTK mRNA (PMID 35163327)
- [Zeranol co-treated with perfluorooctanoic acid] results in increased expression of MEST mRNA (PMID 35163327)
- [Zeranol co-treated with perfluorooctanoic acid] results in increased expression of MET mRNA (PMID 35163327)
- [Zeranol co-treated with perfluorooctanoic acid] results in decreased expression of MFAP2 mRNA (PMID 35163327)
- [Zeranol co-treated with perfluorooctanoic acid] results in decreased expression of MFAP3L mRNA (PMID 35163327)
- [Zeranol co-treated with perfluorooctanoic acid] results in increased expression of MFAP5 mRNA (PMID 35163327)
- [Zeranol co-treated with perfluorooctanoic acid] results in increased expression of MFNG mRNA (PMID 35163327)
- [Zeranol co-treated with perfluorooctanoic acid] affects the expression of MFSD14A mRNA (PMID 35163327)
- [Zeranol co-treated with perfluorooctanoic acid] results in decreased expression of MFSD6L mRNA (PMID 35163327)
- [Zeranol co-treated with perfluorooctanoic acid] results in increased expression of MFSD8 mRNA (PMID 35163327)
- [Zeranol co-treated with perfluorooctanoic acid] results in decreased expression of MGARP mRNA (PMID 35163327)
- [Zeranol co-treated with perfluorooctanoic acid] results in increased expression of MGLL mRNA (PMID 35163327)
- [Zeranol co-treated with perfluorooctanoic acid] results in increased expression of MGMT mRNA (PMID 35163327)
- [Zeranol co-treated with perfluorooctanoic acid] results in increased expression of MGST2 mRNA (PMID 35163327)
- [Zeranol co-treated with perfluorooctanoic acid] results in decreased expression of MIA mRNA (PMID 35163327)
- [Zeranol co-treated with perfluorooctanoic acid] results in increased expression of MIF4GD mRNA (PMID 35163327)
- [Zeranol co-treated with perfluorooctanoic acid] results in decreased expression of MIGA1 mRNA (PMID 35163327)
- [Zeranol co-treated with perfluorooctanoic acid] affects the expression of MINOS1 mRNA (PMID 35163327)
- [Zeranol co-treated with perfluorooctanoic acid] results in decreased expression of MIS18A mRNA (PMID 35163327)
- [Zeranol co-treated with perfluorooctanoic acid] results in decreased expression of MLF1 mRNA (PMID 35163327)
- [Zeranol co-treated with perfluorooctanoic acid] results in decreased expression of MLIP mRNA (PMID 35163327)
- [Zeranol co-treated with perfluorooctanoic acid] results in decreased expression of MLLT10 mRNA (PMID 35163327)
- [Zeranol co-treated with perfluorooctanoic acid] results in decreased expression of MLPH mRNA (PMID 35163327)
- [Zeranol co-treated with perfluorooctanoic acid] results in increased expression of MMD mRNA (PMID 35163327)
- [Zeranol co-treated with perfluorooctanoic acid] results in decreased expression of MMP16 mRNA (PMID 35163327)
- [Zeranol co-treated with perfluorooctanoic acid] results in decreased expression of MMP17 mRNA (PMID 35163327)
- [Zeranol co-treated with perfluorooctanoic acid] results in increased expression of MMP23 mRNA (PMID 35163327)
- [Zeranol co-treated with perfluorooctanoic acid] results in decreased expression of MMP27 mRNA (PMID 35163327)
- [Zeranol co-treated with perfluorooctanoic acid] results in increased expression of MMP28 mRNA (PMID 35163327)
- [Zeranol co-treated with perfluorooctanoic acid] results in increased expression of MMP9 mRNA (PMID 35163327)
- [Zeranol co-treated with perfluorooctanoic acid] results in decreased expression of MMRN1 mRNA (PMID 35163327)
- [Zeranol co-treated with perfluorooctanoic acid] results in increased expression of MMRN2 mRNA (PMID 35163327)
- [Zeranol co-treated with perfluorooctanoic acid] results in increased expression of MOCS2 mRNA (PMID 35163327)
- [Zeranol co-treated with perfluorooctanoic acid] affects the expression of MPC2 mRNA (PMID 35163327)
- [Zeranol co-treated with perfluorooctanoic acid] results in increased expression of MPP3 mRNA (PMID 35163327)
- [Zeranol co-treated with perfluorooctanoic acid] affects the expression of MPZ mRNA (PMID 35163327)
- [Zeranol co-treated with perfluorooctanoic acid] results in decreased expression of MPZL2 mRNA (PMID 35163327)
- [Zeranol co-treated with perfluorooctanoic acid] results in decreased expression of MR1 mRNA (PMID 35163327)
- [Zeranol co-treated with perfluorooctanoic acid] results in increased expression of MRAP mRNA (PMID 35163327)
- [Zeranol co-treated with perfluorooctanoic acid] results in decreased expression of MRM2 mRNA (PMID 35163327)
- [Zeranol co-treated with perfluorooctanoic acid] results in increased expression of MRPL33 mRNA (PMID 35163327)
- [Zeranol co-treated with perfluorooctanoic acid] results in decreased expression of MRPL50 mRNA (PMID 35163327)
- [Zeranol co-treated with perfluorooctanoic acid] results in decreased expression of MSI1 mRNA (PMID 35163327)
- [Zeranol co-treated with perfluorooctanoic acid] results in increased expression of MST1 mRNA (PMID 35163327)
- [Zeranol co-treated with perfluorooctanoic acid] results in decreased expression of MSTN mRNA (PMID 35163327)
